# Gαq (Guanine nucleotide-binding protein G(q) subunit alpha, GNAQ, UniProt P50148)

Organism: Homo sapiens

## Function
Guanine nucleotide-binding proteins (G proteins) are involved as modulators or transducers in various transmembrane signaling systems

## Reactions it takes part in
[Histamine H1 receptor:Gαq:Guanosine diphosphate:Gβγ] => [Histamine:Histamine H1 receptor:Gβγ] + [Guanosine triphosphate:Gαq]
[Histamine H1 receptor:Gαq:Guanosine diphosphate:Gβγ] => [Guanosine triphosphate:Gαq] + [Histamine:Histamine H1 receptor] + Gβγ
[Gαq:Guanosine diphosphate:Gβγ:Type-1 angiotensin II receptor] => [Guanosine triphosphate:Gαq] + [Angiotensin II:Type-1 angiotensin II receptor] + Gβγ
[Gαq:Guanosine diphosphate:Gβγ:Muscarinic acetylcholine receptor M3] => Gβγ + [Guanosine triphosphate:Gαq] + Muscarinic acetylcholine receptor M3
[Glucagon-like peptide 1 receptor:Guanosine triphosphate:Gαq:Gβγ] => [Guanosine triphosphate:Gαq] + Gβγ + Glucagon-like peptide 1 receptor

## Regulation
Histamine activates (+) [Histamine H1 receptor:Gαq:Guanosine diphosphate:Gβγ]
[Guanosine triphosphate:Gαq] activates (+) Phospholipase C, beta 1
[Muscarinic acetylcholine receptor M1:5-hydroxytryptamine receptor 2C:Gαq:Guanine nucleotide-binding protein G(I)/G(S)/G(T) subunit beta-1:Guanine nucleotide-binding protein G(T) subunit gamma-T1:Tubby protein homolog] activates (+) [Gαq:1-phosphatidylinositol 4,5-bisphosphate phosphodiesterase beta1:Tubby protein homolog:PIP2 [3H]]
[Gαq:1-phosphatidylinositol 4,5-bisphosphate phosphodiesterase beta1:Tubby protein homolog:PIP2 [3H]] activates (+) Tubby protein homolog
[Gαq:1-phosphatidylinositol 4,5-bisphosphate phosphodiesterase beta1:Tubby protein homolog:PIP2 [3H]] activates (+) Inositol 1,4,5-trisphosphate
Angiotensin II activates (+) [Gαq:Guanosine diphosphate:Gβγ:Type-1 angiotensin II receptor]
Acetylcholine  activates (+) [Gαq:Guanosine diphosphate:Gβγ:Muscarinic acetylcholine receptor M3]
[Guanosine triphosphate:Gαq] activates (+) 1-phosphatidylinositol 4,5-bisphosphate phosphodiesterase beta1
Glucagon-like peptide 1 activates (+) [Glucagon-like peptide 1 receptor:Guanosine triphosphate:Gαq:Gβγ]
Gαq activates (+) Adenylate Cyclase 
[Guanosine triphosphate:Gαq] activates (+) Adenylate Cyclase